Chlordiazepoxide
Rattus norvegicus, Comparative Toxicogenomics Database, MeSH D002707

Interactions in context:
- GABRE protein results in decreased susceptibility to Chlordiazepoxide (PMID 11691872)
- Chlordiazepoxide inhibits the reaction [TRH protein modified form binds to TRHR protein] (PMID 2845442)
